# mmu-miR-683

Organism: Mus musculus
Source: miRTarBase
Content: experimentally tested microRNA to target interactions; genes are those of the organism named

Weak evidence from HITS-CLIP, PMID 19536157 (1):
- Hrk (harakiri, BCL2 interacting protein (contains only BH3 domain))

Weak evidence from HITS-CLIP, PMID 21258322 (10):
Prrc1, Cpm, Rragd, Vmp1, Zfp951, Dmbx1, Sap18, 1700025G04Rik, Mrps14, Slc5a3

Weak evidence from HITS-CLIP, PMID 23142080 (2):
- Rbm39 (RNA binding motif protein 39)
- Mtf2 (metal response element binding transcription factor 2)

Weak evidence from HITS-CLIP, PMID 23597149 (1):
- Klhl21 (kelch-like 21)

Weak evidence from HITS-CLIP, PMID 25083871 (4):
- Cpox (coproporphyrinogen oxidase)
- Hipk3 (homeodomain interacting protein kinase 3)
- Adcy1 (adenylate cyclase 1)
- Elavl3 (ELAV like RNA binding protein 3)
